MNXR190464: 3 UMP transport in via proton symport

Reaction: PMF (MNXM01) [side 1] + 3'-UMP (MNXM1102189) [side 1] = PMF (MNXM01) [side 2] + 3'-UMP (MNXM1102189) [side 2]
Mass and charge balanced. Transport between compartments.
Compounds:
- PMF (MNXM01; mnx:PMF), H, charge 1, SMILES [H+]
- 3'-UMP (MNXM1102189; chebi:60784), C9H11N2O9P, charge -2, SMILES O=C1C=CN([C@@H]2O[C@H](CO)[C@@H](OP(=O)([O-])[O-])[C@H]2O)C(=O)N1

The same reaction in each source database:
- BiGG 3UMPt6 (3 UMP transport in via proton symport): H+ [cytosol] + 3  UMP C9H11N2O9P [cytosol] = 3  UMP C9H11N2O9P [extracellular] + H+ [extracellular]
- ModelSEED rxn05480 (3'-UMP transport in via proton symport; 3UMPt6): H+ [outside] + 3'-UMP [outside] = H+ [inside] + 3'-UMP [inside]
